Pathway figure: PD-related proteins and chaperones involved in proteostasis: Other well-characterized PD-related proteins, their cellular localization and functional pathways involved are depicted in this figure
Paper: Chaperones and Proteostasis: Role in Parkinson’s Disease. Neha Joshi, et al. Diseases. 2020 Jun;8(2):24. PMC7349525, F3
Possible Homo sapiens genes, matched automatically to the figure's text: BAG5, BAG1, CDC37, BAG2, HSPA9, PINK1, VPS35, LRRK2, ATP13A2, DNAJC6

Caption: PD-related proteins and chaperones involved in proteostasis: Other well-characterized PD-related proteins, their cellular localization and functional pathways involved are depicted in this figure. These include leucine-rich repeat kinase 2 (LRRK2; PARK8), PTEN-induced putative kinase 1 (PINK1; PARK6), Parkin (PARK2), DJ-1 (PARK7), glucocerebrosidase (GBA), Vps35, UCH-L1 and ATP13A2. A role for LRRK2 in vesicular trafficking, mitochondrial dynamics and lysosome-autophagy pathways has been reported []. Mutations in LRRK2 associated with PD and perturb functions related to above cellular pathways are identified. PINK1/Parkin-mediated mitophagy has been extensively characterized, and mutations in these proteins are associated with PD. Parkin also induces protein degradation via UPS []. DJ-1 regulates mitochondrial function during oxidative stress and is also reported to localize to the nucleus [,]. Vps35 is a component of the retromer complex and has a role in endosomal trafficking and autophagy-mediated degradation []. GBA is an active lysosomal enzyme involved in the degradation of complex molecules and mutations in GBA are likely to accumulate toxic α-synuclein aggregates []. Another important protein is associated with lysosomal dysfunction, and therefore, cell viability is ATP13A2. Mutations in this protein are identified in PD patients []. Ubiquitin C-terminal Hydrolase L1 (UCH-L1) is involved in the UPS pathway of proteostasis, and mutations in this protein leading to PD pathogenesis have been identified []. Several DNAJ proteins that belong to the Hsp40 family are studied for their role in PD. Mutations in one of these chaperones, DNAJC6, resulted in the onset of juvenile PD []. Most of these proteins interact with chaperones to maintain their cellular homeostasis and.
